Relations of Homo sapiens WASF3 in PhosphoSitePlus, through Pathway Commons

WASF3 has its phosphorylation controlled by ABL1 [PMID 15657136, 17623672, 21107423, 25884760].